RHEA:29715: 2-hydroxyethane-1-sulfonate + FMNH2 + O2 = glycolaldehyde + FMN + sulfite + H2O + 2 H(+)

Participants:
- 2-hydroxyethane-1-sulfonate [isethionate]: CHEBI:61904; formula C2H5O4S, charge -1; SMILES O=S(=O)([O-])CCO
- FMNH2 [FMNH2(2−)]: CHEBI:57618; formula C17H21N4O9P, charge -2; SMILES Cc1cc2c(cc1C)N(C[C@H](O)[C@H](O)[C@H](O)COP(=O)([O-])[O-])c1[nH]c(=O)[nH]c(=O)c1N2
- O2 [dioxygen]: CHEBI:15379; formula O2, charge 0; SMILES O=O
- glycolaldehyde: CHEBI:17071; formula C2H4O2, charge 0; SMILES O=CCO
- FMN [FMN(3−)]: CHEBI:58210; formula C17H18N4O9P, charge -3; SMILES Cc1cc2nc3c(=O)[n-]c(=O)nc-3n(C[C@H](O)[C@H](O)[C@H](O)COP(=O)([O-])[O-])c2cc1C
- sulfite: CHEBI:17359; formula O3S, charge -2; SMILES O=S([O-])[O-]
- H2O [water]: CHEBI:15377; formula H2O, charge 0; SMILES O
- 2 x H(+) [hydron]: CHEBI:15378; formula H, charge 1; SMILES [H+]
Reaction SMILES (left to right): O=S(=O)([O-])CCO.CC1=C(C)C=C2C(=C1)NC1=C(NC(=O)NC1=O)N2C[C@H](O)[C@H](O)[C@H](O)COP(=O)([O-])[O-].O=O>>[H]C(=O)CO.CC1=C(C)C=C2C(=C1)/N=C1/C(=O)[N-]C(=O)N=C1N2C[C@H](O)[C@H](O)[C@H](O)COP(=O)([O-])[O-].O=S([O-])[O-].[H]O[H].[H+].[H+]
Status: approved, chemically balanced.
Gene Ontology function: GO:0008726 alkanesulfonate monooxygenase activity
Cross-references: EcoCyc RXN-13418; MetaCyc RXN-13418
Specific form of: an alkanesulfonate + FMNH2 + O2 = an aldehyde + FMN + sulfite + H2O + 2 H(+) (RHEA:23064)

Literature: PMID:10480865
